# UDP-glucose 4-epimerase (galE, b0759, UniProt P09147); also called Galactowaldenase, UDP-galactose 4-epimerase

Organism: Escherichia coli K-12 MG1655
EC: 5.1.3.2
General function: Involved in catalytic activity
Specific function: UDP-glucose = UDP-galactose

## Reactions
dTDP-D-Glucose <=> dTDP-D-Galactose (R02984)
UDP-Glucose => Uridine diphosphategalactose (PMID 22102590)
UDP-Glucose <=> Uridine diphosphategalactose

## Metabolites
dTDP-D-Galactose; dTDP-D-Glucose; UDP-Glucose; Uridine diphosphategalactose

## Gene Ontology
Function: binding; catalytic activity; coenzyme binding; cofactor binding; isomerase activity; racemase and epimerase activity; racemase and epimerase activity, acting on carbohydrates and derivatives; UDP-glucose 4-epimerase activity
Process: alcohol metabolic process; cellular metabolic process; galactose metabolic process; hexose metabolic process; metabolic process; monosaccharide metabolic process; small molecule metabolic process

## References
PMID 1579570, PMID 2134186, PMID 9278503, PMID 6301942, PMID 16738553, PMID 3022232, PMID 8905232, PMID 8611559, PMID 8931134, PMID 9271499, PMID 9174344, PMID 9708982, PMID 8564363